Organism: Homo sapiens
Type: enzyme
EC: 1.1.1.300
General function: Involved in oxidoreductase activity
Specific function: Exhibits an oxidoreductive catalytic activity towards retinoids. Most efficient as an NADPH-dependent retinal reductase. Displays high activity toward 9-cis and all-trans-retinol. Also involved in the metabolism of short-chain aldehydes. No steroid dehydrogenase activity detected. Might be the key enzyme in the formation of 11-cis-retinal from 11-cis-retinol during regeneration of the cone visual pigments
Domains: adh_short (PF00106)

## Pathways
Retinol Metabolism (SMP00074); Vitamin A Deficiency (SMP00336)

## Associated metabolites
NADPH

## Gene Ontology
Function: catalytic activity; binding; oxidoreductase activity
Process: oxidation reduction; metabolic process

## References
PMID 14702039, PMID 15489334, PMID 12226107, PMID 15322982, PMID 15258582

Protein: Retinol dehydrogenase 12 (gene RDH12, UniProt Q96NR8, HMDBP03034, locus 14q24.1); also called All-trans and 9-cis retinol dehydrogenase